MNXR182549: TRANS-RXNBWI-115630.ce.maizeexp.CMP-KDO_CMP-KDO

Reaction: CMP-3-deoxy-beta-D-manno-octulosonate (MNXM1364525) [side 1] = CMP-3-deoxy-beta-D-manno-octulosonate (MNXM1364525) [side 2]
Mass and charge balanced. Transport between compartments.
Compounds:
- CMP-3-deoxy-beta-D-manno-octulosonate (MNXM1364525; chebi:85987), C17H24N3O15P, charge -2, SMILES NC1=NC(=O)N([C@@H]2O[C@H](COP(=O)([O-])O[C@@]3(C(=O)[O-])C[C@@H](O)[C@@H](O)[C@@H]([C@H](O)CO)O3)[C@@H](O)[C@H]2O)C=C1

The same reaction in each source database:
- ModelSEED rxn38758 (TRANS-RXNBWI-115630.ce.maizeexp.CMP-KDO_CMP-KDO): CMP-KDO [outside] = CMP-KDO [inside]
- ModelSEED rxn38766 (TRANS-RXNBWI-115630.cg.maizeexp.CMP-KDO_CMP-KDO): CMP-KDO [inside] = CMP-KDO [outside]
